Reactions and enzymes of one metabolic pathway
- phosphoenolpyruvate mutase (EC 5.4.2.9): phosphoenolpyruvate = 3-phosphonopyruvate
   note: natural substrates
   ids: KEGG R00661; MetaCyc PHOSPHOENOLPYRUVATE-MUTASE-RXN; BRENDA BR48374
-  (EC 6.3.2); L-arginine-specific L-amino acid ligase (EC 6.3.2.48): ATP + L-Arg + L-2-amino-5-phosphono-3-cis-pentenoate = ADP + phosphate + L-Arg-L-2-amino-5-phosphono-3-cis-pentenoate
   note: natural substrates
   ids: MetaCyc RXN-15548; BRENDA BS429928
-  (EC 4.1.3): phosphonoacetaldehyde + oxaloacetate + H+ = 2-keto-4-hydroxy-5-phosphopentanoate + CO2
   note: natural substrates
   ids: MetaCyc RXN-15545
-  (EC 2.6.1): 2-keto-5-phospho-3-cis-pentenoate + L-amino acid = L-2-amino-5-phosphono-3-cis-pentenoate + 2-oxo carboxylate
   note: natural substrates, generic
   ids: MetaCyc RXN-15547
-  (EC 2.6.1): 2-keto-4-hydroxy-5-phosphopentanoate + L-amino acid = 2-amino-4-hydroxy-5-phosphonopentanoate + 2-oxo carboxylate
   note: natural substrates, generic
   ids: MetaCyc RXN-15550
-  (EC 6.3.2): ATP + rhizocticin A + L-valine = ADP + phosphate + rhizocticin B + H+
   note: natural substrates
   ids: MetaCyc RXN-15549
-  (EC 6.3.2): ATP + L-arginyl-4-hydroxy-5-phosphonopentanoate + L-valine = ADP + phosphate + L-valyl-L-arginyl-4-hydroxy-5-phosphonopentanoate + H+
   note: natural substrates
   ids: MetaCyc RXN-15553
-  (EC 6.3.2): ATP + 2-amino-4-hydroxy-5-phosphonopentanoate + L-arginine = ADP + phosphate + L-arginyl-4-hydroxy-5-phosphonopentanoate + H+
   note: natural substrates
   ids: MetaCyc RXN-15552
- phosphonopyruvate decarboxylase (EC 4.1.1.82): 3-phosphonopyruvate = 2-phosphonoacetaldehyde + CO2
   note: natural substrates
   ids: KEGG R04053; MetaCyc 4.1.1.82-RXN; SABIO-RK 3786; BRENDA BR48645
-  (EC 4.2.1): 2-keto-4-hydroxy-5-phosphopentanoate = 2-keto-5-phospho-3-cis-pentenoate + H2O
   note: natural substrates
   ids: MetaCyc RXN-15546
-  (EC 4.2.1): 2-amino-4-hydroxy-5-phosphonopentanoate = L-2-amino-5-phosphono-3-cis-pentenoate + H2O
   note: natural substrates
   ids: MetaCyc RXN-15551
-  (EC 4.2.1): L-valyl-L-arginyl-4-hydroxy-5-phosphonopentanoate = rhizocticin B + H2O
   note: natural substrates
   ids: MetaCyc RXN-15554
Gene names in square brackets are Swiss-Prot proteins with that EC number.

Pathway: rhizocticin A and B biosynthesis (MetaCyc pathway; reactions matched in BKMS-react)